Photosynthesis in Synechocystis sp. PCC 6803
Subsystem of iSynCJ816, a genome-scale metabolic model of Synechocystis sp. PCC 6803. It holds 2 reactions and 8 genes.
The model file names no subsystems; reactions are grouped by the subsystem or pathway that their identifiers have in BiGG, VMH, KEGG or MetaCyc, so a group may be only a fragment of its pathway.

1. Mehler reaction, EC 1.6.3.2
   H+ + NADPH + 0.5 O2 → H2O + NADP+  (cytosol)
   Genes: SGL_RS14955 and SGL_RS11685
   Rhea 37798, 37796; KEGG R10518; MetaNetX MNXR101456

2. Ferredoxin---NADP+ reductase, EC 1.18.1.2
   2 Reduced ferredoxin + H+ + NADP+ ⇌ 2 Oxidized ferredoxin + NADPH  (cytosol)
   Genes: (SGL_RS13450 or SGL_RS10530 or SGL_RS12135 or SGL_RS06260) and SGL_RS11630 and fldA
   KEGG R01195; MetaNetX MNXR99609